Dmbx1 (MGI:MGI:2153518)
GO-CAM causal activity model. Organism: Mus musculus.

Annotated activities:
- Dmbx1 has identical protein binding; input Dmbx1 [physical interaction: PMID 15890343]
- Dmbx1 acts causally upstream of or within adult feeding behavior [mutant phenotype: PMID 17873059]
- Dmbx1 acts causally upstream of or within negative regulation of transcription by RNA polymerase II [genetic interaction: PMID 15890343]
- Dmbx1 acts causally upstream of or within adult locomotory behavior [mutant phenotype: PMID 17873059]
- Dmbx1 has protein binding; input Otx2 [physical interaction: PMID 15890343]
Other statements:
- Dmbx1 (part of transcription regulator complex) [direct assay: PMID 15890343]